Candidate Homo sapiens genes, from OCR of the figure and alias matching: IL6, IFNG, JUN, DLX5, TNF, CD4, EGR1

Caption: Regulatory Mechanism of Iguratimod on Signaling Pathway (IFN, interferon; TNF, Tumor necrosis factor; IL, Interleukin; Th, helper T cells; Treg, Regulatory T cells).
Paper: Research progress on the clinical application and mechanism of iguratimod in the treatment of autoimmune diseases and rheumatic diseases. Zhiyong Long, et al. Front Immunol. 2023;14(10):1150661. PMC10552782, F2
Pathway figure: Regulatory Mechanism of Iguratimod on Signaling Pathway (IFN, interferon; TNF, Tumor necrosis factor; IL, Interleukin; Th, helper T cells; Treg, Regulatory T cells)
